Neuronal acetylcholine receptor subunit alpha-2 (gene CHRNA2, UniProt Q15822, HMDBP10856, locus 8p21)

Organism: Homo sapiens
Location: Cell membrane; Multi-pass membrane protein; Multi-pass membrane protein; Cell junction; synapse; postsynaptic cell membrane
General function: Involved in extracellular ligand-gated ion channel activity
Specific function: After binding acetylcholine, the AChR responds by an extensive change in conformation that affects all subunits and leads to opening of an ion-conducting channel across the plasma membrane
Domains: Neur_chan_LBD (PF02931), Neur_chan_memb (PF02932)

Associated metabolites
Dextromethorphan; Nicotine (PMID 19560048, 11006350, 20400469, 20081230, 15048644); Carbachol (PMID 17139284, 17016423, 20498043, 11752352); Gallamine Triethiodide (PMID 17139284, 17016423, 1337082); Mecamylamine (PMID 17139284, 17016423, 11752352, 19778551, 12080428); Galantamine (PMID 11129124, 12177686, 12137632, 10971048, 12481195, 20480924); Procaine (PMID 20045405); Rocuronium (PMID 17139284, 17016423, 19417616, 16931985, 18633030, 11752352); Atracurium (PMID 17139284, 17016423, 19417616); Biperiden (PMID 17139284, 17016423); Doxacurium chloride (PMID 17139284, 17016423, 18633030, 11752352); Tubocurarine (PMID 17139284, 17016423, 11562442, 20338223, 19417616, 18633030, 11752352); Mivacurium (PMID 17139284, 17016423, 19352159, 19417616, 16931985, 11752352); Decamethonium (PMID 17139284, 17016423, 12067008, 7848904, 11752352); Metocurine (PMID 18633030, 18842832, 8132625, 12799358, 11752352); Pancuronium (PMID 17016423, 17525594, 19417616); Pipecuronium (PMID 17016423, 12426786, 9227834, 1748153, 11752352); Vecuronium (PMID 19417616, 18633030, 12145052); Ethanol (PMID 23641218, 19270242)

Gene Ontology
Component: cell part; integral to membrane; intrinsic to membrane; membrane part; postsynaptic membrane; membrane
Function: nicotinic acetylcholine-activated cation-selective channel activity; excitatory extracellular ligand-gated ion channel activity; extracellular ligand-gated ion channel activity; ligand-gated ion channel activity; ion channel activity; ion transmembrane transporter activity; substrate-specific transmembrane transporter activity; transmembrane transporter activity; transporter activity
Process: establishment of localization; transport; ion transport

References
PMID 15489334, PMID 16421571, PMID 8906617, PMID 16826524